Complex: RAN-RANBP1 complex
Species: Homo sapiens
Database: CORUM
Description: RanBP1 increases GTP hydrolysis mediated by RANGAP1.
Functions: cytoplasm; nucleocytoplasmic transport
Cell line: HeLa cells
Purification: ion exchange chromatography
Reference: PMID 7882974

Subunits (2):
- RAN (RAN, member RAS oncogene family): GTP-binding nuclear protein Ran
- RANBP1 (RAN binding protein 1): Ran-specific GTPase-activating protein
